Pathway figure: Plant-Derived Terpenoids: A Promising Tool in the Fight against Melanoma
Paper: Plant-Derived Terpenoids: A Promising Tool in the Fight against Melanoma. Patrycja Kłos, et al. Cancers (Basel). 2022 Feb;14(3):502. PMC8833325, F1
Candidate Homo sapiens genes, from OCR of the figure and alias matching: VDR, KIT, NRAS, ALG12, BRAF, CDKN2A, CDKN2B, CYP27B1, TFF3, KITLG, PRKAR1A, PRKAR1B, PRKAR2A, PRKAR2B, PRKACA, PRKACB, PRKACG, MAPK1, MAPK3, MAPK11, MAPK12, MAPK13, MAPK14, MAPK8, MAPK9, MAPK10, ADRA1D, STAMBP, MAP3K1, MAP3K2, MAP3K3, MAP3K4, MAP3K5, MAP3K6, MAP3K7, MAP3K8, MAP3K9, MAP3K10, MAP3K11, MAP3K12, MAP3K13, MAP3K14, MAP3K15, MAP3K19, MAP3K20, MAP3K21, ARAF, RAF1, TAOK1, TAOK2, TAOK3, MAP2K7, MAP2K1, MAP2K2, MAP2K3, MAP2K4, MAP2K5, MAP2K6, EPHB2, ADCY1, ADCY2, ADCY3, ADCY4, ADCY5, ADCY6, ADCY7, ADCY8, ADCY9, ADCY10, ATP8A2, GPR162, S100A9, CDK2AP2, SUB1, RPP14, LAMTOR2, SF3B6, H3P8, H3P10, RXRA, RXRB, RXRG

Caption: Mutations and polymorphisms associated with cutaneous melanoma and their effects for the development and progression of melanoma. (A) Mutations in B-raf (MAP3 kinase), N-ras, or c-Kit proteins result in the constitutive activation of MAPK pathway (B-raf → Mek → ERK) (A1), leading to intensified cell growth, proliferation and invasion (A2); (B) Genetic alterations in melanocortin 1 receptor (MC1R) may result in reduced DNA repair and increased oxidative stress; (C) Genetic alterations in microphthalmia-associated transcription factor (MITF) are associated with reduced melanocyte differentiation and increased melanoma tumorigenicity and metastasis; (D) Mutations in the CDKN2A gene coding for p16 and p14ARF proteins result in a reduction in cell cycle arrest and decreased apoptosis; (E) Reduction in vitamin D receptor (VDR) expression affects melanoma behavior, contributing to the progression of the disease.
